A compound

Properties
* Formula: C16H26O7
* Exact mass: 330.1679
* Mol weight: 330.37

Name of this compound: Schizonepetoside C
KEGG compound C17636

Cross-references
* PubChem: 96023980
* ChEBI: 81234
* KNApSAcK: C00010856
